# belizatinib
Type: synthetic organic

Targets:
1. ALK receptor tyrosine kinase [ALK] (inhibitor, inhibition; pKd 9.4; human; PMID 22734674)
2. AXL receptor tyrosine kinase [AXL] (inhibitor, inhibition; pKd 7.5; human; PMID 22734674)
3. fms related receptor tyrosine kinase 3 [FLT3] (inhibitor, inhibition; pKd 7.4; human; PMID 22734674)
4. interleukin 1 receptor associated kinase 1 [IRAK1] (inhibitor, inhibition; pKd 8.2; human; PMID 22734674)
5. LCK proto-oncogene, Src family tyrosine kinase [LCK] (inhibitor, inhibition; pKd 7.6; human; PMID 22734674)
6. leukocyte receptor tyrosine kinase [LTK] (inhibitor, inhibition; pKd 8.6; human; PMID 22734674)
7. MER proto-oncogene, tyrosine kinase [MERTK] (inhibitor, inhibition; pKd 7.7; human; PMID 22734674)
8. mitogen-activated protein kinase kinase kinase kinase 2 [MAP4K2] (inhibitor, inhibition; pKd 8.0; human; PMID 22734674)